glycolipid desaturation (part 1 of 2)

Organisms with evidence: Arabidopsis thaliana
Source: PlantCyc 17.0

Reactions in order (part 1 of 2):
1. 1-18:1-2-16:0-monogalactosyldiacylglycerol + dioxygen + 2 reduced ferredoxin [iron-sulfur] cluster + 2 H+ => 1-18:2-2-16:0-monogalactosyldiacylglycerol + 2 H2O + 2 oxidized ferredoxin [iron-sulfur] cluster (EC 1.14.19.23; RXN-8294)
   enzyme: ω-6 fatty acid desaturase [Arabidopsis thaliana], encoded by fad6 (AT4G30950); located in chloroplast; evidence: PMID 7846158, 10677432. Note: Chloroplast omega-6 desaturase is necessary for desaturating 16:1 and 18:1 fatty acids to 16:2 and 18:2 on all 16:1- or 18:1-containing chloroplast membrane lipids including phosphatidyl glycerol, monogalactosyldiacylglycerol, digalactosyldiaclyglycerol, and sulfoguinovosyldiacylglycerol. However the further desaturated products of phosphatidylglycerol are minor components of the chloroplast membrane lipid pool.
   enzyme: omega-6 fatty acid desaturase [Chlamydomonas reinhardtii], encoded by FAD6B (CHLREDRAFT_174831); evidence: PMID 17932292, 9498569. Note: Omega-6 fatty acid desaturase-like protein, protein similar to the DES6 described in AB007640 MapMan: 11.2.4 lipid metabolism.FA desaturation.omega 6 desaturase
   enzyme: omega-6 desaturase [Chlamydomonas reinhardtii], encoded by DES6 (CHLREDRAFT_56668); evidence: PMID 17932292, 9498569, 18545969. Note: DES6, omega-6-FAD, chloroplast isoform MapMan: 11.2.4 lipid metabolism.FA desaturation.omega 6 desaturase ProMEX peptides
2. 1-18:2-2-16:0-monogalactosyldiacylglycerol + dioxygen + 2 reduced ferredoxin [iron-sulfur] cluster + 2 H+ => 1-18:3-2-16:0-monogalactosyldiacylglycerol + 2 H2O + 2 oxidized ferredoxin [iron-sulfur] cluster (EC 1.14.19.35; RXN-8295)
   enzyme: ω-3 fatty acid desaturase [Arabidopsis thaliana], gene not recorded; located in chloroplast; evidence: PMID 8226956. Note: Chloroplast omega-3 desaturase desaturates 16:2 and 18:2 fatty acids to 16:3 and 18:3 on all 16:2- or 18:2-containing chloroplast membrane lipids including phosphatidylglycerol, monogalactosyldiacylglycerol, digalactosyldiaclyglycerol, and sulfoguinovosyldiacylglycerol. However, the further desaturated products of phosphatidylglycerol are minor composites of the chloroplast membrane lipid pool.
   enzyme: ω-3 fatty acid desaturase [Arabidopsis thaliana], gene not recorded; located in chloroplast; evidence: PMID 7846164. Note: Fad8-encoded fatty acid desaturase is functionally equivalent to fad7-encoded desaturase. The fad8 gene expression is low temperature induced.
3. 1-18:3-2-16:0-monogalactosyldiacylglycerol + dioxygen + 2 reduced ferredoxin [iron-sulfur] cluster + 2 H+ => 1-18:3-2-16:1-monogalactosyldiacylglycerol + 2 H2O + 2 oxidized ferredoxin [iron-sulfur] cluster (EC 1.14.19.42; RXN-8307)
   enzyme: palmitate ω-9 desaturase [Arabidopsis thaliana], gene not recorded; located in chloroplast. Note: This palmitate desaturase is highly substrate specific. It introduces a cis double bond to palmitate of palmitate-containing monogalactosyldiacylglycerol.
4. 1-18:2-2-16:0-monogalactosyldiacylglycerol + dioxygen + 2 reduced ferredoxin [iron-sulfur] cluster + 2 H+ => 1-18:2-2-16:1-monogalactosyldiacylglycerol + 2 H2O + 2 oxidized ferredoxin [iron-sulfur] cluster (EC 1.14.19.42; RXN-8304)
   enzyme: palmitate ω-9 desaturase [Arabidopsis thaliana], gene not recorded; located in chloroplast. Note: This palmitate desaturase is highly substrate specific. It introduces a cis double bond to palmitate of palmitate-containing monogalactosyldiacylglycerol.
   follows step 1
5. 1-18:1-2-16:0-monogalactosyldiacylglycerol + dioxygen + 2 reduced ferredoxin [iron-sulfur] cluster + 2 H+ => 1-18:1-2-16:1-monogalactosyldiacylglycerol + 2 H2O + 2 oxidized ferredoxin [iron-sulfur] cluster (EC 1.14.19.42; RXN-1728)
   enzyme: palmitate desaturase [Arabidopsis thaliana], gene not recorded; located in chloroplast. Note: This palmitate desaturase is highly substrate specific. It introduces a cis double bond to palmitate of palmitate-containing monogalactosyldiacylglycerol.
6. 1-18:1-2-16:1-monogalactosyldiacylglycerol + dioxygen + 2 reduced ferredoxin [iron-sulfur] cluster + 2 H+ => 1-18:2-2-16:1-monogalactosyldiacylglycerol + 2 H2O + 2 oxidized ferredoxin [iron-sulfur] cluster (EC 1.14.19.23; RXN-8296)
   enzyme: ω-6 fatty acid desaturase [Arabidopsis thaliana], encoded by fad6 (AT4G30950); located in chloroplast; evidence: PMID 7846158, 10677432. Note: Chloroplast omega-6 desaturase is necessary for desaturating 16:1 and 18:1 fatty acids to 16:2 and 18:2 on all 16:1- or 18:1-containing chloroplast membrane lipids including phosphatidyl glycerol, monogalactosyldiacylglycerol, digalactosyldiaclyglycerol, and sulfoguinovosyldiacylglycerol. However the further desaturated products of phosphatidylglycerol are minor components of the chloroplast membrane lipid pool.
   enzyme: omega-6 fatty acid desaturase [Chlamydomonas reinhardtii], encoded by FAD6B (CHLREDRAFT_174831); evidence: PMID 17932292, 9498569. Note: Omega-6 fatty acid desaturase-like protein, protein similar to the DES6 described in AB007640 MapMan: 11.2.4 lipid metabolism.FA desaturation.omega 6 desaturase
   enzyme: omega-6 desaturase [Chlamydomonas reinhardtii], encoded by DES6 (CHLREDRAFT_56668); evidence: PMID 17932292, 9498569, 18545969. Note: DES6, omega-6-FAD, chloroplast isoform MapMan: 11.2.4 lipid metabolism.FA desaturation.omega 6 desaturase ProMEX peptides
7. 1-18:2-2-16:1-monogalactosyldiacylglycerol + dioxygen + 2 reduced ferredoxin [iron-sulfur] cluster + 2 H+ => 1-18:3-2-16:1-monogalactosyldiacylglycerol + 2 H2O + 2 oxidized ferredoxin [iron-sulfur] cluster (EC 1.14.19.35; RXN-8297)
   enzyme: ω-3 fatty acid desaturase [Arabidopsis thaliana], gene not recorded; located in chloroplast; evidence: PMID 8226956. Note: Chloroplast omega-3 desaturase desaturates 16:2 and 18:2 fatty acids to 16:3 and 18:3 on all 16:2- or 18:2-containing chloroplast membrane lipids including phosphatidylglycerol, monogalactosyldiacylglycerol, digalactosyldiaclyglycerol, and sulfoguinovosyldiacylglycerol. However, the further desaturated products of phosphatidylglycerol are minor composites of the chloroplast membrane lipid pool.
   enzyme: ω-3 fatty acid desaturase [Arabidopsis thaliana], gene not recorded; located in chloroplast; evidence: PMID 7846164. Note: Fad8-encoded fatty acid desaturase is functionally equivalent to fad7-encoded desaturase. The fad8 gene expression is low temperature induced.
   follows step 4
8. 1-18:3-2-16:1-monogalactosyldiacylglycerol + dioxygen + 2 reduced ferredoxin [iron-sulfur] cluster + 2 H+ => 1-18:3-2-16:2-monogalactosyldiacylglycerol + 2 H2O + 2 oxidized ferredoxin [iron-sulfur] cluster (EC 1.14.19.23; RXN-8308)
   enzyme: ω-6 fatty acid desaturase [Arabidopsis thaliana], encoded by fad6 (AT4G30950); located in chloroplast; evidence: PMID 7846158, 10677432. Note: Chloroplast omega-6 desaturase is necessary for desaturating 16:1 and 18:1 fatty acids to 16:2 and 18:2 on all 16:1- or 18:1-containing chloroplast membrane lipids including phosphatidyl glycerol, monogalactosyldiacylglycerol, digalactosyldiaclyglycerol, and sulfoguinovosyldiacylglycerol. However the further desaturated products of phosphatidylglycerol are minor components of the chloroplast membrane lipid pool.
   enzyme: omega-6 fatty acid desaturase [Chlamydomonas reinhardtii], encoded by FAD6B (CHLREDRAFT_174831); evidence: PMID 17932292, 9498569. Note: Omega-6 fatty acid desaturase-like protein, protein similar to the DES6 described in AB007640 MapMan: 11.2.4 lipid metabolism.FA desaturation.omega 6 desaturase
   enzyme: omega-6 desaturase [Chlamydomonas reinhardtii], encoded by DES6 (CHLREDRAFT_56668); evidence: PMID 17932292, 9498569, 18545969. Note: DES6, omega-6-FAD, chloroplast isoform MapMan: 11.2.4 lipid metabolism.FA desaturation.omega 6 desaturase ProMEX peptides
   follows step 3
9. 1-18:1-2-16:1-monogalactosyldiacylglycerol + dioxygen + 2 reduced ferredoxin [iron-sulfur] cluster + 2 H+ => 1-18:1-2-16:2-monogalactosyldiacylglycerol + 2 H2O + 2 oxidized ferredoxin [iron-sulfur] cluster (EC 1.14.19.23; RXN-8302)
   enzyme: ω-6 fatty acid desaturase [Arabidopsis thaliana], encoded by fad6 (AT4G30950); located in chloroplast; evidence: PMID 7846158, 10677432. Note: Chloroplast omega-6 desaturase is necessary for desaturating 16:1 and 18:1 fatty acids to 16:2 and 18:2 on all 16:1- or 18:1-containing chloroplast membrane lipids including phosphatidyl glycerol, monogalactosyldiacylglycerol, digalactosyldiaclyglycerol, and sulfoguinovosyldiacylglycerol. However the further desaturated products of phosphatidylglycerol are minor components of the chloroplast membrane lipid pool.
   enzyme: omega-6 fatty acid desaturase [Chlamydomonas reinhardtii], encoded by FAD6B (CHLREDRAFT_174831); evidence: PMID 17932292, 9498569. Note: Omega-6 fatty acid desaturase-like protein, protein similar to the DES6 described in AB007640 MapMan: 11.2.4 lipid metabolism.FA desaturation.omega 6 desaturase
   enzyme: omega-6 desaturase [Chlamydomonas reinhardtii], encoded by DES6 (CHLREDRAFT_56668); evidence: PMID 17932292, 9498569, 18545969. Note: DES6, omega-6-FAD, chloroplast isoform MapMan: 11.2.4 lipid metabolism.FA desaturation.omega 6 desaturase ProMEX peptides
   follows step 5
10. 1-18:1-2-16:2-monogalactosyldiacylglycerol + dioxygen + 2 reduced ferredoxin [iron-sulfur] cluster + 2 H+ => 1-18:2-2-16:2-monogalactosyldiacylglycerol + 2 H2O + 2 oxidized ferredoxin [iron-sulfur] cluster (EC 1.14.19.23; RXN-8298)
   enzyme: ω-6 fatty acid desaturase [Arabidopsis thaliana], encoded by fad6 (AT4G30950); located in chloroplast; evidence: PMID 7846158, 10677432. Note: Chloroplast omega-6 desaturase is necessary for desaturating 16:1 and 18:1 fatty acids to 16:2 and 18:2 on all 16:1- or 18:1-containing chloroplast membrane lipids including phosphatidyl glycerol, monogalactosyldiacylglycerol, digalactosyldiaclyglycerol, and sulfoguinovosyldiacylglycerol. However the further desaturated products of phosphatidylglycerol are minor components of the chloroplast membrane lipid pool.
   enzyme: omega-6 fatty acid desaturase [Chlamydomonas reinhardtii], encoded by FAD6B (CHLREDRAFT_174831); evidence: PMID 17932292, 9498569. Note: Omega-6 fatty acid desaturase-like protein, protein similar to the DES6 described in AB007640 MapMan: 11.2.4 lipid metabolism.FA desaturation.omega 6 desaturase
   enzyme: omega-6 desaturase [Chlamydomonas reinhardtii], encoded by DES6 (CHLREDRAFT_56668); evidence: PMID 17932292, 9498569, 18545969. Note: DES6, omega-6-FAD, chloroplast isoform MapMan: 11.2.4 lipid metabolism.FA desaturation.omega 6 desaturase ProMEX peptides
11. 1-18:2-2-16:2-monogalactosyldiacylglycerol + dioxygen + 2 reduced ferredoxin [iron-sulfur] cluster + 2 H+ => 1-18:3-2-16:2-monogalactosyldiacylglycerol + 2 H2O + 2 oxidized ferredoxin [iron-sulfur] cluster (EC 1.14.19.35; RXN-8299)
   enzyme: ω-3 fatty acid desaturase [Arabidopsis thaliana], gene not recorded; located in chloroplast; evidence: PMID 8226956. Note: Chloroplast omega-3 desaturase desaturates 16:2 and 18:2 fatty acids to 16:3 and 18:3 on all 16:2- or 18:2-containing chloroplast membrane lipids including phosphatidylglycerol, monogalactosyldiacylglycerol, digalactosyldiaclyglycerol, and sulfoguinovosyldiacylglycerol. However, the further desaturated products of phosphatidylglycerol are minor composites of the chloroplast membrane lipid pool.
   enzyme: ω-3 fatty acid desaturase [Arabidopsis thaliana], gene not recorded; located in chloroplast; evidence: PMID 7846164. Note: Fad8-encoded fatty acid desaturase is functionally equivalent to fad7-encoded desaturase. The fad8 gene expression is low temperature induced.
12. 1-18:3-2-16:2-monogalactosyldiacylglycerol + dioxygen + 2 reduced ferredoxin [iron-sulfur] cluster + 2 H+ => 1-18:3-2-16:3-monogalactosyldiacylglycerol + 2 H2O + 2 oxidized ferredoxin [iron-sulfur] cluster (EC 1.14.19.35; RXN-8309)
   enzyme: ω-3 fatty acid desaturase [Arabidopsis thaliana], gene not recorded; located in chloroplast; evidence: PMID 8226956. Note: Chloroplast omega-3 desaturase desaturates 16:2 and 18:2 fatty acids to 16:3 and 18:3 on all 16:2- or 18:2-containing chloroplast membrane lipids including phosphatidylglycerol, monogalactosyldiacylglycerol, digalactosyldiaclyglycerol, and sulfoguinovosyldiacylglycerol. However, the further desaturated products of phosphatidylglycerol are minor composites of the chloroplast membrane lipid pool.
   enzyme: ω-3 fatty acid desaturase [Arabidopsis thaliana], gene not recorded; located in chloroplast; evidence: PMID 7846164. Note: Fad8-encoded fatty acid desaturase is functionally equivalent to fad7-encoded desaturase. The fad8 gene expression is low temperature induced.
   follows step 8
13. 1-18:1-2-16:2-monogalactosyldiacylglycerol + dioxygen + 2 reduced ferredoxin [iron-sulfur] cluster + 2 H+ => 1-18:1-2-16:3-monogalactosyldiacylglycerol + 2 H2O + 2 oxidized ferredoxin [iron-sulfur] cluster (EC 1.14.19.35; RXN-8303)
   enzyme: ω-3 fatty acid desaturase [Arabidopsis thaliana], gene not recorded; located in chloroplast; evidence: PMID 8226956. Note: Chloroplast omega-3 desaturase desaturates 16:2 and 18:2 fatty acids to 16:3 and 18:3 on all 16:2- or 18:2-containing chloroplast membrane lipids including phosphatidylglycerol, monogalactosyldiacylglycerol, digalactosyldiaclyglycerol, and sulfoguinovosyldiacylglycerol. However, the further desaturated products of phosphatidylglycerol are minor composites of the chloroplast membrane lipid pool.
   enzyme: ω-3 fatty acid desaturase [Arabidopsis thaliana], gene not recorded; located in chloroplast; evidence: PMID 7846164. Note: Fad8-encoded fatty acid desaturase is functionally equivalent to fad7-encoded desaturase. The fad8 gene expression is low temperature induced.
   follows step 9
14. 1-18:1-2-16:3-monogalactosyldiacylglycerol + dioxygen + 2 reduced ferredoxin [iron-sulfur] cluster + 2 H+ => 1-18:2-2-16:3-monogalactosyldiacylglycerol + 2 H2O + 2 oxidized ferredoxin [iron-sulfur] cluster (EC 1.14.19.23; RXN-8300)
   enzyme: ω-6 fatty acid desaturase [Arabidopsis thaliana], encoded by fad6 (AT4G30950); located in chloroplast; evidence: PMID 7846158, 10677432. Note: Chloroplast omega-6 desaturase is necessary for desaturating 16:1 and 18:1 fatty acids to 16:2 and 18:2 on all 16:1- or 18:1-containing chloroplast membrane lipids including phosphatidyl glycerol, monogalactosyldiacylglycerol, digalactosyldiaclyglycerol, and sulfoguinovosyldiacylglycerol. However the further desaturated products of phosphatidylglycerol are minor components of the chloroplast membrane lipid pool.
   enzyme: omega-6 fatty acid desaturase [Chlamydomonas reinhardtii], encoded by FAD6B (CHLREDRAFT_174831); evidence: PMID 17932292, 9498569. Note: Omega-6 fatty acid desaturase-like protein, protein similar to the DES6 described in AB007640 MapMan: 11.2.4 lipid metabolism.FA desaturation.omega 6 desaturase
   enzyme: omega-6 desaturase [Chlamydomonas reinhardtii], encoded by DES6 (CHLREDRAFT_56668); evidence: PMID 17932292, 9498569, 18545969. Note: DES6, omega-6-FAD, chloroplast isoform MapMan: 11.2.4 lipid metabolism.FA desaturation.omega 6 desaturase ProMEX peptides

Identifier: PWY-782
Pathway class: Glycolipid Biosynthesis
Linked pathways: 1-18:2-2-18:2-monogalactosyldiacylglycerol -> galactolipid biosynthesis I; 1-16:0-2-18:2-digalactosyldiacylglycerol -> galactolipid biosynthesis I; 1-18:1-2-16:0-digalactosyldiacylglycerol -> galactolipid biosynthesis I; 1-18:2-2-18:2-digalactosyldiacylglycerol -> galactolipid biosynthesis I; 1-18:1-2-16:0-monogalactosyldiacylglycerol -> galactolipid biosynthesis I
Expected taxonomic range: Magnoliopsida
References: PMID 10677432

Summary:
Fatty acids constitute a major component of plant membranes in the form of glycerolipids, mainly phosphoglycerolipids and glycosylglycerolipids. The majority of them have C16 or C18 carbon chains and are attached to the sn-1 and sn-2 positions of the glycerol backbone. In Arabidopsis, the major fatty acids are C16:0, C16:1, C16:2, C16:3, C18:1, C18:2, and C18:3. Unsaturated fatty acids are significant to membrane functions such as photosynthesis and cold tolerance. C16:3 and C18:3 together make up more than 90% of the fatty acid content of monogalactosyldiacylglycerol (MGDG), a major glycosylglycerolipid of leaf chloroplast membranes. C18:1 is desaturated from C18:0 in the form of stearoyl-ACP (oleate biosynthesis I (plants)) and is subsequently incorporated into glycerolipids. The rest of the unsaturated fatty acids, C16:1, C16:2, C16:3, C18:2 and C18:3, on the other hand, are desaturated from C16:0 or C18:1 after C16:0 and C18:1 are incorporated into glycerolipids. These latter desaturation processes are catalyzed by membrane-bound fatty acid desaturases, and occur in chloroplasts and ER. Fatty acid desaturation is best studied in Arabidopsis using desaturase mutants. The depicted glycosylglyceride desaturation pathway illustrates the biosynthesis of 18:3-16:3-MGDG and 18:3-18:3-DGDG, the two most abundant glycosylglycerolipid found in chloroplast membranes. It is noteworthy that desaturation occurs on both sn-1 and sn-2 acyl chains, and that the order of the desaturation steps on one chain versus the other is not known. Here, all the possible steps are presented.
